A compound

## Properties
Formula: C23H27N. HCl
Exact mass: 353.191
Mol weight: 353.9281

Name of this compound: Butenafine hydrochloride
KEGG compound C12490

## Comment
Same as: D01093

## Cross-references
CAS: 101827-46-7
PubChem: 582880
ChEBI: 31325
NIKKAJI: J277.857B
